L-arginine biosynthesis in Legionella pneumophila (strain Paris)

Class: Amino-acid biosynthesis

Sub-pathway: L-arginine from L-ornithine and carbamoyl phosphate
Step 2 of 3: Argininosuccinate synthase, gene argG (lpp0556), UniProt Q5X7P9, EC 6.3.4.5
  L-citrulline + L-aspartate + ATP = 2-(N(omega)-L-arginino)succinate + AMP + diphosphate + H(+) [RHEA:10932]
  Location: Cytoplasm
  Evidence for the pathway: by sequence model
Step 3 of 3: Argininosuccinate lyase, gene argH (lpp0557), UniProt Q5X7P8, EC 4.3.2.1
  2-(N(omega)-L-arginino)succinate = fumarate + L-arginine [RHEA:24020]
  Location: Cytoplasm
  Evidence for the pathway: by sequence model
